RNU5E-1 (Homo sapiens): relations recorded in Comparative Toxicogenomics Database

RNU5E-1 is affected by Lactic Acid [PMID 30851411]; aflatoxin B1 [PMID 27153756]; valproic acid [PMID 29154799].